Prokr1 (MGI:MGI:1929676)
Organism: Mus musculus
Type: Gene Ontology causal activity model

Annotated activities:
- Prokr1 has G protein-coupled receptor activity [PMID 12024206]
- Prokr1 acts causally upstream of or within circadian rhythm [PMID 12024206]
- Prokr1 acts causally upstream of or within G protein-coupled receptor signaling pathway [PMID 12024206]